Whole genome sequencing and analysis of fenvalerate degrading bacteria Citrobacter freundii CD-9
Whole genome sequencing and analysis of fenvalerate degrading bacteria Citrobacter freundii CD-9. Xuerui Zhou, et al. AMB Express. 2022;12:51. PMC9076782, F4a

a Degradation pathway of benzoate. b Biosynthetic pathway of streptomycin. The red boxes represent the key genes contained in strain CD-9

Possible Homo sapiens genes, matched automatically to the figure's text: IS1, AGA, BAAT, APP, SUCLA2, CFLAR
